Candidate Homo sapiens genes, from OCR of the figure and alias matching: BAD, PHB2, IFNG

Caption: The mechanisms of cytokine-induced dysfunction and death of insulin-secreting cells mediated by intracellular S1P. A, control conditions. B, Cytokine incubation. A, pancreatic β-cells are characterized by a relatively high endogenous expression of the proapoptotic SK2, which generates S1P. S1P is well metabolized upon control conditions as a result of an adequate expression of sphingolipid pathway enzymes, together with a parallel presence of S1P transporters (T) and receptors (R). This keeps S1P at a low concentration and enables the proper function and viability of β-cells and participates in Ca2+ homeostasis. B, proinflammatory cytokines, IL-1β, TNFα, and IFNγ, acting via their specific extracellular receptors, stimulate the expression and activity of SK2, resulting in an increased rate of S1P generation in ER, mitochondria, and nucleus. In parallel, cytokines decrease the expression of S1P transporters and SPL, leading to the accumulation of S1P within the cell. The transcription factor CHOP, which participates in β-cell apoptosis, is activated, and the chaperone protein BIP is down-regulated in the ER. BIP is a partner protein for the polypeptide-transporting channel SEC61 (which binds to its SEC61a1 subunit), and the decreased expression of BIP results in the failure of SEC61 channel closure and leakage of Ca2+ from the ER lumen into the cytoplasm. Elevation of cytosolic Ca2+ activates calpain, leading to dephosphorylation of BAD. This results in cytochrome c release from the mitochondrial membrane and caspase-3/7 activation. A parallel increase in Ca2+ within mitochondria disturbs mitochondrial function. S1P produced inside the nucleus regulates the expression level of a variety of genes probably by histone deacetylase modifications. S1P accumulation results in a reduction of prohibitin 2 and mimitin expression, the two mitochondrial proteins involved in ATP generation. As a consequence, the ATP content is reduced, leading to disturbances in glucose-induced insulin secretion. A reduced ATP content potentiates the proapoptotic effect of intracellular S1P. Thus, intracellular S1P is a novel and important second messenger and regulatory molecule involved in cytokine-mediated β-cell dysfunction and death.
Paper: Overexpression of sphingosine-1-phosphate lyase protects insulin-secreting cells against cytokine toxicity. Claudine Hahn, et al. J Biol Chem. 2017 Dec 8;292(49):20292-20304. PMC5724014, F6
Pathway figure: Mechanisms of cytokine-induced dysfunction and death of insulin-secreting cells mediated by intracellular S1P
